CDH9: pathway-derived functional interactions
Reactome functional interaction network. Organism: Homo sapiens.

CDH9 is acted on by [catalysis, same complex, shared input] CTNNB1.
CDH9 is functionally linked, without direction, to [same complex, shared input] ACTA1, ACTA2, ACTB, ACTBL2, ACTC1, ACTG1, ACTG2, CTNNA1, CTNNA2, CTNND1, JUP.
CDH9 is functionally linked, without direction, to [same complex] CTNNA3, CTNNAL1.
CDH9 is functionally linked, without direction, to [shared input] CDH1, CDH10, CDH11, CDH12, CDH13, CDH15, CDH16, CDH17, CDH18, CDH19, CDH20, CDH22, CDH23, CDH24, CDH3, CDH4, CDH5, CDH6, CDH7, CDH8, CDHR1, CDHR2, CELSR1, CELSR2, CELSR3, DCHS1, FAT1, FAT2, PCDH1, PCDH10, PCDH11X, PCDH11Y, PCDH12, PCDH15, PCDH20, PCDH7, PCDH8, PCDH9, PCDHA1, PCDHA10, PCDHA11, PCDHA12, PCDHA13, PCDHA2, PCDHA3, PCDHA4, PCDHA5, PCDHA6, PCDHA7, PCDHA8, PCDHA9, PCDHAC1, PCDHAC2, PCDHB1, PCDHB10, PCDHB11, PCDHB12, PCDHB13, PCDHB14, PCDHB15, PCDHB16, PCDHB2, PCDHB3, PCDHB4, PCDHB5, PCDHB6, PCDHB7, PCDHB8, PCDHGA1, PCDHGA10, PCDHGA11, PCDHGA12, PCDHGA2, PCDHGA3, PCDHGA5, PCDHGA6, PCDHGA7, PCDHGA8, PCDHGB1, PCDHGB2, PCDHGB4, PCDHGB6, PCDHGB7, PCDHGC3, PCDHGC4, PCDHGC5.